Complex: Ubiquitous AP-3 Adaptor complex, sigma3a variant
Organism: Homo sapiens
Complex Portal accession: CPX-5051
Also called: AP-3 complex; beta3A-AP-3 complex; AP-3 complex, sigma3a variant; Adaptor protein complex 3; beta3A-AP-3 complex, sigma3a variant
Assembly: Heterotetramer

Adaptor complex that links clathrin to the membrane surface of endosomal vesicles and is required for the biogenesis of specialized organelles of the endosomal-lysosomal system, such as melanosomes and platelet dense granules. Once RAB32 (Q13637) and RAB38 (P57729) are activated by BLOC-3 (CPX-5043), they interact with AP-3, AP-1 (CPX-5047, CPX-5048 and CPX-5049) and BLOC-2 (CPX-5044) complexes which function as adaptor complexes on early/recycling endosome tubules, where cargoes are loaded into vesicles or transport intermediates and transported to nascent melanosomes and platelet dense granules. Defects in AP-3 are related to Hermansky-Pudlak syndrome.

Properties: Member of the adaptor protein (AP) complex family, which includes AP-1, AP-2, AP-3, AP-4 and AP-5 complex. All AP complexes are made of four different types of adaptin chains: one small sigma chain; one medium mu chain; and two large chains, a beta and gamma in AP-1, alpha in AP-2, delta in AP-3, epsilon in AP-4 and zeta in AP-5. AP complexes also share similar structure, constituted of an 90 x 70 x 70 A globular core or head flanked by two approximately 30 A globular appendages or ears. The stalk or hinge that joins the head to the ears is thought to be flexible because the disposition of the ears with respect to the head can vary.

Gene Ontology: vesicle-mediated transport (GO:0016192); clathrin-coated vesicle cargo loading, AP-3-mediated (GO:0035654); AP-3 adaptor complex (GO:0030123); clathrin binding (GO:0030276); early endosome (GO:0005769); platelet dense granule organization (GO:0060155); melanosome assembly (GO:1903232); cargo adaptor activity (GO:0140312)

Components:
- AP3B1 (AP-3 complex subunit beta-1, UniProt O00203), 1 copy
- AP3D1 (AP-3 complex subunit delta-1, UniProt O14617), 1 copy
- AP3S1 (AP-3 complex subunit sigma-1, UniProt Q92572), 1 copy
- AP3M1 (AP-3 complex subunit mu-1, UniProt Q9Y2T2), 1 copy

Disease: Hermansky-Pudlak syndrome [MONDO:0019312]: Hermansky-Pudlak syndrome (HSP) is a multi-system disorder characterized by oculocutaneous albinism, bleeding diathesis and, in some cases, neutropenia, pulmonary fibrosis, or granulomatous colitis. HPS comprises eight known disorders (HPS-1 to HPS-8), the majority of which present with the same clinical phenotype to varying degrees of severity.
hu.MAP: huMAP3_03149.1
Evidence: biological system reconstruction evidence based on inference from background scientific knowledge used in manual assertion (ECO:0005547)
References: PMID 19497727, PMID 23247405, PMID 10611976